A biochemical reaction

## Equation
ATP + N-Acetylaspartylglutamate + L-Glutamate <=> ADP + Orthophosphate + N-Acetylaspartylglutamylglutamate

## Compounds
ATP (C00002, C10H16N5O13P3)
ADP (C00008, C10H15N5O10P2)
Orthophosphate (C00009, H3PO4)
L-Glutamate (C00025, C5H9NO4)
N-Acetylaspartylglutamate (C12270, C11H16N2O8)
N-Acetylaspartylglutamylglutamate (C20776, C16H23N3O11)

## Substrate-product pairs
ATP / ADP (RC00002)
L-Glutamate / N-Acetylaspartylglutamylglutamate (RC00064)
N-Acetylaspartylglutamate / N-Acetylaspartylglutamylglutamate (RC00141)

## Pathways
Alanine, aspartate and glutamate metabolism (map00250)
Metabolic pathways (map01100)

Name of this reaction: N-acetyl-L-aspartyl-L-glutamate:L-glutamate ligase (ADP, N-acetyl-L-aspartyl-L-glutamyl-L-glutamate-forming)
KEGG reaction R10693

## Enzymes
N-acetylaspartylglutamylglutamate synthase (EC 6.3.2.42)

## Orthologs
N-acetylaspartylglutamate/N-acetylaspartylglutamylglutamate synthase (RIMKLA, NAAGS-II, K18311): human RIMKLA

## Comment
two-step reaction (see R10679, R10678+R10693)
